L-tyrosine biosynthesis IV (MetaCyc pathway; reactions matched in BKMS-react)

- phenylalanine 4-monooxygenase (EC 1.14.16.1) [Homo sapiens PAH; Mus musculus Pah]: L-phenylalanine + dioxygen + 5,6,7,8-tetrahydropteridine = L-tyrosine + 4a-hydroxytetrahydropteridine
   note: natural substrates
   ids: MetaCyc RXN66-569
Gene names in square brackets are Swiss-Prot proteins with that EC number.